Reaction: S-Adenosyl-L-methionine + 3'-Demethylstaurosporine <-> S-Adenosyl-L-homocysteine + Staurosporine (SABIO-RK)
Pathways: Biosynthesis of secondary metabolites; Metabolic pathways; Staurosporine biosynthesis
KEGG Reaction: R05757